Pathway: 7-cyano-7-deazaguanine biosynthesis
Organism: Buchnera aphidicola subsp. Schizaphis graminum (strain Sg)

Class: Purine metabolism

Member: 7-cyano-7-deazaguanine synthase, gene queC (BUsg_463), UniProt Q8K986, EC 6.3.4.20
  7-carboxy-7-carbaguanine + NH4(+) + 2 ATP => 7-cyano-7-carbaguanine + 2 AMP + 2 diphosphate + 2 H(+) [RHEA:27982]
  7-carboxy-7-carbaguanine + ATP + H(+) => 7-carboxyadenylyl-7-carbaguanine + diphosphate [RHEA:85175]
  7-carboxyadenylyl-7-carbaguanine + NH4(+) => 7-amido-7-carbaguanine + AMP + 2 H(+) [RHEA:85179]
  7-amido-7-carbaguanine + ATP => 7-iminomethyladenylyl-7-carbaguanine + diphosphate [RHEA:85183]
  7-iminomethyladenylyl-7-carbaguanine => 7-cyano-7-carbaguanine + AMP + H(+) [RHEA:85187]
  Cofactors: Zn(2+)
  Function: Catalyzes the ATP-dependent conversion of 7-carboxy-7-deazaguanine (CDG) to 7-cyano-7-deazaguanine (preQ(0)).
  Evidence for the pathway: by sequence model
Member: 6-carboxy-5,6,7,8-tetrahydropterin synthase, gene queD (BUsg_402), UniProt Q8K9D8, EC 4.1.2.50
  7,8-dihydroneopterin 3'-triphosphate + H2O => 6-carboxy-5,6,7,8-tetrahydropterin + triphosphate + acetaldehyde + 2 H(+) [RHEA:27966]
  Cofactors: Zn(2+)
  Function: Catalyzes the conversion of 7,8-dihydroneopterin triphosphate (H2NTP) to 6-carboxy-5,6,7,8-tetrahydropterin (CPH4) and acetaldehyde. This reaction is the second step in the biosynthesis of 7-cyano-7-deazaguanine (preQ(0)), an intermediate in the biosynthesis of the 7-deazapurine nucleoside queuosine.
  Evidence for the pathway: by similarity
Member: 7-carboxy-7-deazaguanine synthase, gene queE (BUsg_401), UniProt Q8K9D9, EC 4.3.99.3
  6-carboxy-5,6,7,8-tetrahydropterin + H(+) = 7-carboxy-7-carbaguanine + NH4(+) [RHEA:27974]
  Cofactors: [4Fe-4S] cluster, S-adenosyl-L-methionine, Mg(2+)
  Function: Catalyzes the complex heterocyclic radical-mediated conversion of 6-carboxy-5,6,7,8-tetrahydropterin (CPH4) to 7-carboxy-7-deazaguanine (CDG), a step common to the biosynthetic pathways of all 7-deazapurine-containing compounds.
  Evidence for the pathway: by sequence model
